Protein: Rarg (retinoic acid receptor, gamma)
Species: Mus musculus
Database: PhosphoSitePlus regulatory sites
Protein type: DNA-binding; Nuclear receptor
UniProt: P18911-2

Modified sites with a known effect (4):
- S66 phosphorylation: SEEMVPSsPSPPPPP | function: activity, induced; protein degradation | process: transcription, altered | PMID 12032135
- S68 phosphorylation: EMVPSSPsPPPPPRV | function: activity, induced; protein degradation | process: transcription, altered | PMID 12032135
- S360 phosphorylation: YARRRRPsQPYMFPR | domain Hormone_recep | function: activity, induced | PMID 31740618
- S379 phosphorylation: ITDLRGIsTKGAERA | domain Hormone_recep | function: activity, induced | process: cell adhesion, altered; signaling pathway regulation | PMID 31740618
